Organism: Homo sapiens

Regulation collected from pathway and interaction resources:
- TP53 (Cellular tumor antigen p53) induces transcription of [this gene product] [ExTRI, NTNU.Curated, PAZAR, TRRUST, DoRothEA confidence A; PMID 17690688, 18590053]
- AR (Androgen receptor) regulates transcription of [this gene product] [HTRIdb; PMID 20610535]
- hsa-miR-106a targets the mRNA of [this gene product] [miRTarBase; PMID 32627648]
- hsa-miR-513a-5p targets the mRNA of [this gene product] [miRTarBase; PMID 24252134]
- hsa-miR-513b-5p targets the mRNA of [this gene product] [miRTarBase; PMID 24252134]
- hsa-miR-513c targets the mRNA of [this gene product] [miRTarBase; PMID 24252134]
- Binding partners, no direction known: ATXN1 [HPRD, SPIKE; PMID 16713569]; E2F1 [IntAct, SPIKE; PMID 17690688]

Intercellular roles and location: intracellular

Target: BTG3
Identifier: Q14201
Protein name: Protein BTG3